Organism: Anaerocellum thermophilum DSM 6725
Source: RegPrecise 3
Regulator type: Transcription factor
Regulation mode: repressor
Size: 5 genes in 3 operons
Method: comparative genomics reconstruction; positions are relative to the first gene's start codon

Regulated operons:
Operon bioY3-bioD-bioA
  Site: TAGTAAAC-(16)-GTTGACAA at -103 (score 8.5)
  bioY3 (Athe_2544): Substrate-specific component BioY of biotin ECF transporter
  bioD (Athe_2543): Dethiobiotin synthetase (EC 6.3.3.3)
  bioA (Athe_2542): Adenosylmethionine-8-amino-7-oxononanoate aminotransferase (EC 2.6.1.62)
Operon bioY2
  Site: TAGTAAAC-(15)-GTTTACAT at -47 (score 7.6)
  bioY2 (Athe_2725): Substrate-specific component BioY of biotin ECF transporter
Operon bioB
  Site: ATGTAAAC-(16)-GTTTACTA at -88 (score 7.6)
  bioB (Athe_2541): Biotin synthase (EC 2.8.1.6)

Regulon: BirA regulon
Biological process: Biotin biosynthesis
Effector: Biotin
Regulator family: BirA
Regulator locus tag: Athe_0209
Regulog: BirA - Thermoanaerobacterales
